Pathway figure: A Schematic Representation of the Hormonal Responses in CTR and OBS iHTNs in Baseline and Hormone-Treated Conditions
Paper: Super-Obese Patient-Derived iPSC Hypothalamic Neurons Exhibit Obesogenic Signatures and Hormone Responses. Uthra Rajamani, et al. Cell Stem Cell. 2018 May 3;22(5):698-712.e9. PMC6398951, F7
Possible Homo sapiens genes, matched automatically to the figure's text: GHRL, CALCR, NPY, LEP

Caption: (A) At baseline, CTR iHTNs (left) show baseline levels of orexigenic (pCREB and pFoxO1) and anorexigenic pathway proteins (Jak2 and STAT3) and a baseline response to added hormones to maintain a balance between food intake (NPY) and energy expenditure (α-MSH). At baseline, OBS iHTNs (right) show an imbalance in food intake versus energy expenditure in that there is an activation of the orexigenic pathway while the anorexigenic pathway is not equally active.(B) Upon treatment of relevant hormones such as ghrelin (orexigenic) and leptin (anorexigenic), the CTR iHTNs (left) maintain their balance between food intake and energy expenditure. Interestingly, OBS iHTNs (right) show a further imbalance in that there is a further increase in orexigenic signals upon ghrelin treatment, but leptin does not elicit an equally effective anorexigenic response. As a result, OBS iHTNs show exacerbated orexigenic signals as well as possible resistance to leptin.
